Reaction: PMF [side 1] + erythritol [side 1] = PMF [side 2] + erythritol [side 2]
Mass and charge balanced. Transport between compartments.
Compounds:
- PMF (MNXM01; mnx:PMF), H, charge 1, SMILES [H+]
- erythritol (MNXM1371602; chebi:17113), C4H10O4, charge 0, SMILES OC[C@@H](O)[C@@H](O)CO

The same reaction in each source database:
- ModelSEED: H+ [outside] + Phycite [outside] = H+ [inside] + Phycite [inside]

Names: TRANS-RXNAVI-26524.ce.brachyexp.ERYTHRITOL_ERYTHRITOL; Erythritol transport via proton symport

Source identifiers: ModelSEED rxn12618
MetaNetX MNXR137126
